ATP synthase gamma chain (atpG, PA5555)

Organism: Pseudomonas aeruginosa PAO1
Location: Cell inner membrane; Peripheral membrane protein
General function: Involved in hydrogen ion transporting ATP synthase activity, rotational mechanism
Specific function: Produces ATP from ADP in the presence of a proton gradient across the membrane. The gamma chain is believed to be important in regulating ATPase activity and the flow of protons through the CF(0) complex